Pathway figure: Hyperphosphorylated tau mediates neuronal death by inducing necroptosis and inflammation in Alzheimer’s disease
Paper: Hyperphosphorylated tau mediates neuronal death by inducing necroptosis and inflammation in Alzheimer’s disease. Yue Dong, et al. J Neuroinflammation. 2022;19:205. PMC9377071, F7
Possible Homo sapiens genes, matched automatically to the figure's text: RIPK1, RIPK3, MLKL

Caption: Hyperphosphorylated tau contributes to v by inducing necroptosis and inflammation mediated by activating the RIPK1/RIPK3/MLKL and NF-κB pathways. Hyperphosphorylated tau promotes necroptosis by activating RIPK1/RIPK3/MLKL axis. Meanwhile, necroptosis is accompanied by the up regulation of pro-inflammatory factors transcription mediated by NF-κB pathway. Furthermore, microglia is activated by pro-inflammatory factors and jointly lead to neuronal cells death. Necroptosis and pro-inflammatory factors induction could be blocked by inhibition of RIPK1. However, NF-κB inhibitors can down regulate the transcription of pro-inflammatory factors, but promote necroptosis
